Caption: Endoplasmic reticulum stress, leading to the activation of three UPR factors. The sarcoplasmic reticulum is an organelle that can be divided into rough and smooth regions. Under physiological conditions, the smooth endoplasmic reticulum (ER) is responsible for detoxification and lipid synthesis, while the rough ER is involved in protein synthesis. When the environmental conditions of the cell deteriorate, such as exposure to excessive heat or lack of oxygen, it leads to ER stress, resulting in the misfolding of proteins. This triggers the activation of the unfolded protein response (UPR), which, through three signaling pathways—IRE1, PERK, and ATF6—aims to either initiate apoptosis due to chronic ER stress or reduce misfolded proteins to restore balance, depending on the prevailing conditions. Factors such as nicotine present in cigarettes can influence the pathway taken by the UPR
Paper: The Role of Endoplasmic Reticulum Stress in the Development of Periodontitis—From Experimental Cell and Animal Models to Humans. Sebastian Gawlak-Socka, et al. Int J Mol Sci. 2025 Oct;26(19). PMC12524887, F3
Pathway figure: Endoplasmic reticulum stress, leading to the activation of three UPR factors
